Reaction: a [methyl-(Co(III) tetramethylammonium-specific corrinoid protein] (MNXM12256) + coenzyme M (MNXM399) = a [Co(I) tetramethylammonium-specific corrinoid protein] (MNXM12293) + H(+) (MNXM1) + methyl-coenzyme M (MNXM671)
Mass and charge balanced.
Compounds:
- a [methyl-(Co(III) tetramethylammonium-specific corrinoid protein] (MNXM12256; metacycM:Methylated-MtqC-Proteins), C55H82CoN14O9*2, charge 1, SMILES [*]N[C@@H](CC1=CNC=[N+]1[Co-3]123(C)N4C5=C(C)C6=[N+]1C(=CC1=[N+]2C(=C(C)C2=[N+]3[C@@](C)([C@H]4[C@H](CC(N)=O)[C@@]5(C)CCC(=O)NC[C@@H](C)O)[C@@](C)(CC(N)=O)[C@@H]2CCC(N)=O)[C@@](C)(CC(N)=O)[C@@H]1CCC(N)=O)C(C)(C)[C@@H]6CCC(N)=O)C([*])=O
- coenzyme M (MNXM399; chebi:58319), C2H5O3S2, charge -1, SMILES O=S(=O)([O-])CCS
- a [Co(I) tetramethylammonium-specific corrinoid protein] (MNXM12293; metacycM:MtqC-Proteins), C54H79CoN14O9*2, charge 0, SMILES [*]N[C@@H](CC1=CNC=[N+]1[Co-4]123N4C5=C(C)C6=[N+]1C(=CC1=[N+]2C(=C(C)C2=[N+]3[C@@](C)([C@H]4[C@H](CC(N)=O)[C@@]5(C)CCC(=O)NC[C@@H](C)O)[C@@](C)(CC(N)=O)[C@@H]2CCC(N)=O)[C@@](C)(CC(N)=O)[C@@H]1CCC(N)=O)C(C)(C)[C@@H]6CCC(N)=O)C([*])=O
- H(+) (MNXM1; mnx:PROTON), H, charge 1, SMILES [H+]
- methyl-coenzyme M (MNXM671; chebi:58286), C3H7O3S2, charge -1, SMILES CSCCS(=O)(=O)[O-]

The same reaction in each source database:
- MetaCyc: a [methyl-(Co(III) tetramethylammonium-specific corrinoid protein] + coenzyme M => methyl-CoM + a [Co(I) tetramethylammonium-specific corrinoid protein] + H+
- ModelSEED: CoM + Methylated-MtqC-Proteins = H+ + Methyl CoM + MtqC-Proteins

Names: [methyl-(Co(III) tetramethylammonium-specific corrinoid protein]:coenzyme M methyltransferase; RXN-8133.c; [methyl-Co(III) tetramethylammonium-specific corrinoid protein]:coenzyme M methyltransferase
EC numbers: 2.1.1.253 ([methyl-Co(III) tetramethylammonium-specific corrinoid protein]:coenzyme M methyltransferase)
Source identifiers: MetaCyc RXN-8133, ModelSEED rxn24642
MetaNetX MNXR122153
